Automatic matches of the figure's words to Homo sapiens gene names (unchecked): INS, CFTR, CD36, INSR, PDK1, PDK2, F2, TSC2, SIRT1, RHEB, MTOR, FAS

Caption: AMPK signaling pathway in the 4 months vs. 1.5 years group. The white square represents a gene or protein, the red square is the up-regulated genes in the pathway at this time, the green square is the down-regulated genes in the pathway at this time.
Paper: Comparative Transcriptome Analysis Reveals the Mechanism Associated With Dynamic Changes in Meat Quality of the Longissimus Thoracis Muscle in Tibetan Sheep at Different Growth Stages. Yuliang Wen, et al. Front Vet Sci. 2022;9:926725. PMC9298548, F3
Pathway figure: Comparative Transcriptome Analysis Reveals the Mechanism Associated With Dynamic Changes in Meat Quality of the Longissimus Thoracis Muscle in Tibetan Sheep at Different Growth Stages
